Phosphorylation of RIAM by src promotes integrin activation by unmasking the PH domain of RIAM.
Source: Biofactoid, through Pathway Commons. Organism: Homo sapiens.
These relations were computed from reaction records, so a cited paper may support only one of the underlying steps.

Network:
- asperaculane G affects RAP1A.
- SRC controls phosphorylation of APBB1IP.
- APBB1IP interacts with RAP1A [PMID 15469846].

Genes (3): APBB1IP, RAP1A, SRC
Small molecules (1): asperaculane G